Relations of Homo sapiens LIPG in Comparative Toxicogenomics Database, through Pathway Commons
Pathway Commons computed the links between genes from records about chemicals. Many just mean that two genes share a chemical or a treatment in the cited papers.

LIPG controls consumption of 1-palmitoyl-2-arachidonoyl-sn-glycero-3-phosphocholine [PMID 15953354].
LIPG has its expression controlled by NOG [PMID 27188386]; TGFB1 [PMID 30165855].
LIPG is affected by 1,1,1-Trichloro-2-(o-chlorophenyl)-2-(p-chlorophenyl)ethane [PMID 18204070]; 17beta-estradiol [PMID 20106945, 30165855, 31614463]; 2,3,7,8-tetrachlorodibenzodioxine [PMID 20067830, 21632981, 25975270, 28238261, 31511937, 33387578]; BKM120 [PMID 36139627]; Lactic Acid [PMID 30851411]; N-Nitrosopyrrolidine [PMID 32234424]; O-methyleugenol [PMID 32234424]; Resveratrol [PMID 23557933, 26667767]; Rosiglitazone [PMID 25572481]; aflatoxin B1 [PMID 20106945, 27153756]; belinostat [PMID 27188386]; benzo[a]pyrene [PMID 27195522, 27901495, 32234424]; benzo[e]pyrene [PMID 30157460]; bisphenol A [PMID 25181051, 30884398, 30951980, 32156529, 36232920]; calcitriol [PMID 16002434]; copper(II) sulfate [PMID 19549813]; cyclosporin A [PMID 20106945, 25562108]; dorsomorphin [PMID 27188386]; doxorubicin [PMID 29803840]; ethanol [PMID 28986285, 29361514]; ethylparaben [PMID 37690743]; formaldehyde [PMID 27664576]; hydroquinone [PMID 31256213]; leflunomide [PMID 28988120]; lipopolysaccharide [PMID 26667767].
LIPG is affected by methapyrilene [PMID 30157460]; methylarsonous acid [PMID 23487506]; methylisothiazolinone [PMID 31629900]; nickel atom [PMID 24768652, 25583101]; niclosamide [PMID 36318118]; paracetamol [PMID 21420995, 29067470]; perfluorononanoic acid [PMID 32588087]; perfluorooctanoic acid [PMID 23978341, 28049043]; poly(ethylene glycol) [PMID 24888373]; progesterone [PMID 18070364]; quercetin [PMID 21632981]; quinolin-8-ol [PMID 21632981]; resorcinol [PMID 22623647]; silicon dioxide [PMID 25351596, 25895662]; sodium arsenite [PMID 20371982, 29301061, 37682722]; sotorasib [PMID 36139627]; sunitinib [PMID 31533062]; trametinib [PMID 36139627]; urethane [PMID 28818685]; valproic acid [PMID 23179753, 27188386]; venlafaxine hydrochloride [PMID 16341940]; vorinostat [PMID 27188386]; zoledronic acid [PMID 24714768].